Pathway figure: Adaptor protein SLAP-2 regulates CSF1R-mediated differentiation and survival of macrophages
Paper: Adaptor molecules mediate negative regulation of macrophage inflammatory pathways: a closer look. Mirza S. Baig, et al. Front Immunol. 2024;15(NA). PMC10933033, F4
Possible Homo sapiens genes, matched automatically to the figure's text: CSF1R, GAB2, GRB2

Caption: Adaptor protein SLAP-2 regulates CSF1R-mediated differentiation and survival of macrophages. Binding of M-CSF to CSF1R (c-Fms) leads to dimerization and tyrosine phosphorylation of CSF1R, generating docking sites to recruit adaptor molecules possessing SH2 domains, like Grb2. Grb2 binds with Gab2 to activate PI3K/Akt and MAPK signaling and induce the proliferation, differentiation, and survival of monocytes/macrophages via Cyclin D and c-Fos. Lnk has an inhibitory effect on this pathway. However, SLAP2 can bind both c-Fms and c-Cbl and induce c-Cbl-dependent ubiquitination, internalization, and degradation of the receptor, therefore inhibiting the CSF1R signaling pathway. CSF1R, colony-stimulating factor-1 receptor; c-Fms, colony-stimulating factor-1 receptor; SLAP2, Src-like adaptor protein 2; Grb2, growth factor receptor-bound protein 2; Gab2, GRB2-associated-binding protein 2; MAPK, mitogen-activated protein kinases. Created with BioRender.com
